A lipid-related gene of Rattus norvegicus (LIPID MAPS Proteome Database).

EC Number: 2.4.1.-
Catalytic Activity: UDP-alpha-D-galactose + N-acetyl-beta-D- glucosaminyl-(1->3)-beta-D-galactosyl-(1->4)-beta-D-glucosyl- (1<->1)-ceramide = UDP + beta-D-galactosyl-(1->4)-N-acetyl-beta-D- glucosaminyl-(1->3)-beta-D-galactosyl-(1->4)-beta-D-glucosyl- (1<->1)-ceramide.
Catalytic Activity: UDP-alpha-D-galactose + N-acetyl-D-glucosamine = UDP + N-acetyllactosamine.
Cofactor: Name=Mn(2+); Xref=ChEBI:CHEBI:29035; Evidence= ;
Function: Responsible for the synthesis of complex-type N-linked oligosaccharides in many glycoproteins as well as the carbohydrate moieties of glycolipids
Pathway: Protein modification; protein glycosylation.
Similarity: Belongs to the glycosyltransferase 7 family
Subcellular Location: Golgi apparatus, Golgi stack membrane {ECO:0000250}; Single-pass type II membrane protein . Note=Trans cisternae of Golgi stack
KEGG pathways: Glycosaminoglycan biosynthesis - keratan sulfate; Glycosphingolipid biosynthesis - lacto and neolacto series; Glycosphingolipid biosynthesis, neolacto-series, LacCer => nLc4Cer; Metabolic pathways
Reactome pathways: Asparagine N-linked glycosylation; Disease; Glycogen storage diseases; Glycosaminoglycan metabolism; Keratan sulfate biosynthesis; Keratan sulfate/keratin metabolism; Metabolism; Metabolism of carbohydrates; Metabolism of proteins; MPS I - Hurler syndrome; MPS II - Hunter syndrome; MPS IIIA - Sanfilippo syndrome A; MPS IIIB - Sanfilippo syndrome B; MPS IIIC - Sanfilippo syndrome C; MPS IIID - Sanfilippo syndrome D; MPS IV - Morquio syndrome A; MPS IV - Morquio syndrome B; MPS IX - Natowicz syndrome; MPS VII - Sly syndrome; MPS VI - Maroteaux-Lamy syndrome; Mucopolysaccharidoses; Myoclonic epilepsy of Lafora; N-Glycan antennae elongation; N-glycan antennae elongation in the medial/trans-Golgi; Post-translational protein modification; Transport to the Golgi and subsequent modification
GO function: metal ion binding (IEA); N-acetyllactosamine synthase activity (IEA)
GO process: protein glycosylation (IEA)
GO component: Golgi apparatus (IEA); integral component of membrane (IEA)
Domains: Beta-1,4-galactosyltransferase; Galactosyltransferase, C-terminal; Galactosyltransferase, N-terminal; Nucleotide-diphospho-sugar transferases

The entry described above is B4galt4, UDP-Gal:betaGlcNAc beta 1,4-galactosyltransferase, polypeptide 4 (Rattus norvegicus).